Curated chemical-gene interactions, Comparative Toxicogenomics Database
Organism: Rattus norvegicus

The compound results in increased expression of protein:
- Bad, Bax, Bid, Fadd (PMID 15987869)
- Sult1a1 (PMID 10799342)

The compound results in increased activity of protein:
- Casp8 (PMID 15987869)

The compound binds to protein:
- Nr3c1 (PMID 15250541)

The compound results in increased expression of mRNA:
- Sult1a1 (PMID 10799342)

Interactions in context:
- the compound inhibits the reaction [Tobacco Smoke Pollution results in increased expression of IL6 mRNA] (PMID 27916735)
- the compound inhibits the reaction [Tobacco Smoke Pollution results in increased expression of MUC5AC mRNA] (PMID 27916735)
- Dithiothreitol inhibits the reaction [Mercuric Chloride inhibits the reaction [the compound binds to NR3C1 protein]] (PMID 15250541)
- Mercuric Chloride inhibits the reaction [the compound binds to NR3C1 protein] (PMID 15250541)
- the compound binds to and affects the activity of NR3C1 protein (PMID 15976447)
- the compound results in increased cleavage of and results in increased activity of and affects the localization of SERPINB1A protein modified form (PMID 25447644)
- the compound inhibits the reaction [Tobacco Smoke Pollution results in increased expression of TNF mRNA] (PMID 27916735)

Effects on cell and tissue processes:
- the compound results in increased positive regulation of cell death, in Retina (PMID 25447644)
- the compound inhibits the reaction [Tobacco Smoke Pollution results in increased positive regulation of mucus secretion], in Larynx (PMID 27916735)

Compound: Triamcinolone Acetonide (MeSH D014222)
